Relations of Homo sapiens C5AR2 in Comparative Toxicogenomics Database, through Pathway Commons
Gene-to-gene relations here were derived automatically, often by joining two papers through a shared chemical. They need not mean that one gene acts on the other.

C5AR2 is affected by 17beta-estradiol [PMID 19484750, 31614463]; 2,3,7,8-tetrachlorodibenzodioxine [PMID 20106945, 21632981]; Lactic Acid [PMID 30851411]; Licochalcone B [PMID 33647349]; N(alpha)-methyl-L-tryptophan [PMID 31054353]; all-trans-retinoic acid [PMID 33167477]; aristolochic acid A [PMID 33212167]; benzo[a]pyrene [PMID 27901495]; bisphenol A [PMID 31601247, 33376534]; cadmium atom [PMID 31082426]; endocannabinoid [PMID 30102254]; iron dichloride [PMID 35984750]; obeticholic acid [PMID 27939613]; quercetin [PMID 21632981]; valproic acid [PMID 29154799].
C5AR2 is in a complex with C5.